Organism: Prosthecochloris aestuarii (strain DSM 271 / SK 413)

Member: Elongation factor P, gene efp (Paes_0292), UniProt B4S4A1
  Location: Cytoplasm
  Function: Involved in peptide bond synthesis. Stimulates efficient translation and peptide-bond synthesis on native or reconstituted 70S ribosomes in vitro. Probably functions indirectly by altering the affinity of the ribosome for aminoacyl-tRNA, thus increasing their reactivity as acceptors for peptidyl transferase.
  Evidence for the pathway: by sequence model

Pathway: polypeptide chain elongation (protein biosynthesis) in Prosthecochloris aestuarii (strain DSM 271 / SK 413).
